MNXR198701: 6,7-Dimethyl-8-(1-D-ribityl)lumazine:6,7-dimethyl-8-(1-D-ribityl)lumazine 2,3-butanediyltransferase

Reaction: 2 6,7-dimethyl-8-(1-D-ribityl)lumazine + H(+) = 4--1-D-Ribitylamino-5-aminouracil + riboflavin
Mass and charge balanced.
Compounds:
- 6,7-dimethyl-8-(1-D-ribityl)lumazine (MNXM1364402; chebi:58201), C13H17N4O6, charge -1, SMILES CC1=C(C)N(C[C@H](O)[C@H](O)[C@H](O)CO)C2=NC(=O)[N-]C(=O)C2=N1
- H(+) (MNXM1; mnx:PROTON), H, charge 1, SMILES [H+]
- 4--1-D-Ribitylamino-5-aminouracil (MNXM1371814; seedM:cpd02882), C9H16N4O6, charge 0, SMILES NC1C(=O)NC(=O)N=C1NC[C@H](O)[C@H](O)[C@H](O)CO
- riboflavin (MNXM270; chebi:57986), C17H19N4O6, charge -1, SMILES CC1=C(C)C=C2C(=C1)N=C1C(=O)[N-]C(=O)N=C1N2C[C@H](O)[C@H](O)[C@H](O)CO
EC numbers: 2.5.1.9 (riboflavin synthase)

The same reaction in each source database:
- ModelSEED rxn00048 (6,7-Dimethyl-8-(1-D-ribityl)lumazine:6,7-dimethyl-8-(1-D-ribityl)lumazine 2,3-butanediyltransferase; 6,7-Dimethyl-8-(1-D-ribityl)lumazine:6,7-dimethyl-8-(1-D-ribityl); 6,7-dimethyl-8-(1-D-ribityl)lumazine:6,7-dimethyl-8-(1-D-ribityl)lumazine 2,3-butanediyltransferase; R00066; RBFSb; heavy riboflavin synthase; light riboflavin synthase; lumazine 2,3-butanediyltransferase; riboflavin synthase; riboflavin synthase beta chain; riboflavin synthetase; riboflavine synthase; riboflavine synthetase; riboflavinsynthase): H+ + 2 6-7-Dimethyl-8--1-D-ribityllumazine = Riboflavin + 4--1-D-Ribitylamino-5-aminouracil
- ModelSEED rxn32591 (RIBOFLAVIN-SYN-RXN.d; 6,7-Dimethyl-8-(1-D-ribityl)lumazine:6,7-dimethyl-8-(1-D-ribityl); 6,7-Dimethyl-8-(1-D-ribityl)lumazine:6,7-dimethyl-8-(1-D-ribityl)lumazine 2,3-butanediyltransferase; 6,7-dimethyl-8-(1-D-ribityl)lumazine:6,7-dimethyl-8-(1-D-ribityl)lumazine 2,3-butanediyltransferase; RBFSb; heavy riboflavin synthase; light riboflavin synthase; lumazine 2,3-butanediyltransferase; riboflavin synthase; riboflavin synthase beta chain; riboflavin synthetase; riboflavine synthase; riboflavine synthetase; riboflavinsynthase): H+ + 2 6-7-Dimethyl-8--1-D-ribityllumazine = Riboflavin + 4--1-D-Ribitylamino-5-aminouracil
